Organism: Rhizobium loti (Mesorhizobium loti)

Member: 3-oxopimeloyl-[acyl-carrier-protein] synthase, gene bioZ, UniProt Q9EYU2, EC 2.3.1.-
  malonyl-[ACP] + an acyl-CoA + H(+) = a 3-oxoacyl-[ACP] + CO2 + CoA [RHEA:44448]
  glutaryl-CoA + malonyl-[ACP] + H(+) = 3-oxo-6-carboxyhexanoyl-[ACP] + CO2 + CoA [RHEA:67904]
  Evidence for the pathway: experimental (PMID:11320134)

Pathway: biotin biosynthesis (cofactor biosynthesis) in Rhizobium loti (Mesorhizobium loti).
